# (8Z,11Z,14Z,17Z,20Z,23Z)-Hexacosahexaenoyl-CoA
KEGG compound C21953

Properties
Formula: C47H74N7O17P3S
Exact mass: 1133.4075
Mol weight: 1134.11

Pathways
Biosynthesis of unsaturated fatty acids (map01040)
Fatty acid metabolism (map01212)

Classification
Lipids > FA  Fatty acyls > FA07 Fatty esters > FA0705 Fatty acyl CoAs

Cross-references
PubChem: 376218986
